Organism: Homo sapiens
Source: GPCRdb, gpcr class

Members (57):
- OR51A2, OR51A4, OR51A7, OR51B2, OR51B4, OR51B5, OR51B6, OR51D1, OR51E1, OR51E2, OR51F1, OR51F2, OR51G1, OR51G2, OR51H1, OR51I1, OR51I2, OR51J1, OR51L1, OR51M1, OR51Q1, OR51S1, OR51T1, OR51V1, OR52A1, OR52A5, OR52B2, OR52B4, OR52B6, OR52D1, OR52E1, OR52E2, OR52E4, OR52E5, OR52E6, OR52E8, OR52H1, OR52I1, OR52I2, OR52J3, OR52K1, OR52K2, OR52L1, OR52M1, OR52N1, OR52N2, OR52N4, OR52N5, OR52P1, OR52R1
- OR52W1, OR56A1, OR56A3, OR56A4, OR56A5, OR56B1, OR56B4

Category: Class O1 (fish-like odorant)